Curated chemical-gene interactions, Comparative Toxicogenomics Database (part 10 of 10)
Organism: Mus musculus

- Hemin inhibits the reaction [the compound results in increased positive regulation of necrotic cell death], in Testis, Germ Cells (PMID 27815112)
- zinc protoporphyrin inhibits the reaction [the compound results in increased positive regulation of necrotic cell death], in Testis, Germ Cells (PMID 27815112)
- Aspirin inhibits the reaction [the compound results in increased positive regulation of nitric oxide biosynthetic process], in Kidney (PMID 37179038)
- the compound results in increased positive regulation of nitric oxide biosynthetic process, in Kidney (PMID 37179038)
- the compound results in increased positive regulation of nitric oxide biosynthetic process, in Testis (PMID 27815112)
- Hemin inhibits the reaction [the compound results in increased positive regulation of nitric oxide biosynthetic process], in Testis (PMID 27815112)
- the compound results in increased positive regulation of p38MAPK cascade, in NIH 3T3 Cells (PMID 16386719)
- N-acetyl-Cys-Gly-Pro-Cys-amide inhibits the reaction [the compound results in increased positive regulation of p38MAPK cascade], in NIH 3T3 Cells (PMID 16386719)
- N-acetyl glycine cysteine amide inhibits the reaction [the compound results in increased positive regulation of p38MAPK cascade], in NIH 3T3 Cells (PMID 16386719)
- the compound results in increased positive regulation of protein ubiquitination, in Quadriceps Muscle (PMID 32738330)
- the compound results in increased positive regulation of protein ubiquitination, in Muscle Fibers, Skeletal, Cell Line (PMID 32738330)
- the compound results in increased positive regulation of pyroptosis, in Hair Cells, Auditory (PMID 36341876)
- acetovanillone inhibits the reaction [the compound results in increased positive regulation of reactive oxygen species biosynthetic process], in Organ of Corti, Cell Line (PMID 22147442)
- Aspirin inhibits the reaction [the compound results in increased positive regulation of reactive oxygen species biosynthetic process], in Kidney (PMID 37179038)
- CDM-3008 inhibits the reaction [Luteolin inhibits the reaction [the compound results in increased positive regulation of reactive oxygen species biosynthetic process]], in Cochlea, Cell Line (PMID 38103742)
- the compound promotes the reaction [Sildenafil Citrate results in increased positive regulation of reactive oxygen species biosynthetic process], in Tumor Cells, Cultured (PMID 38059649)
- the compound results in increased positive regulation of reactive oxygen species biosynthetic process, in Organ of Corti, Epithelial Cells, Cell Line (PMID 26193055)
- the compound results in increased positive regulation of reactive oxygen species biosynthetic process, in Organ of Corti, Cell Line (PMID 22147442, 29454061)
- the compound results in increased positive regulation of reactive oxygen species biosynthetic process, in Kidney (PMID 37179038)
- the compound results in increased positive regulation of reactive oxygen species biosynthetic process, in Cochlea, Cell Line (PMID 38103742)
- the compound results in increased positive regulation of reactive oxygen species biosynthetic process, in Stria Vascularis, Pericytes, Cells, Cultured (PMID 38490643)
- the compound results in increased positive regulation of reactive oxygen species biosynthetic process, in Tumor Cells, Cultured (PMID 38059649)
- [the compound results in increased positive regulation of reactive oxygen species biosynthetic process] which results in increased abundance of Malondialdehyde, in Kidney (PMID 37087747)
- erdosteine inhibits the reaction [the compound results in increased positive regulation of reactive oxygen species biosynthetic process], in Organ of Corti, Epithelial Cells, Cell Line (PMID 26193055)
- Luteolin inhibits the reaction [the compound results in increased positive regulation of reactive oxygen species biosynthetic process], in Cochlea, Cell Line (PMID 38103742)
- madecassoside inhibits the reaction [[the compound results in increased positive regulation of reactive oxygen species biosynthetic process] which results in increased abundance of Malondialdehyde], in Kidney (PMID 37087747)
- NLRX1 protein promotes the reaction [the compound results in increased positive regulation of reactive oxygen species biosynthetic process], in Organ of Corti, Cell Line (PMID 29454061)
- Quercetin inhibits the reaction [the compound results in increased positive regulation of reactive oxygen species biosynthetic process], in Stria Vascularis, Pericytes, Cells, Cultured (PMID 38490643)
- Sildenafil Citrate promotes the reaction [the compound results in increased positive regulation of reactive oxygen species biosynthetic process], in Tumor Cells, Cultured (PMID 38059649)
- the compound inhibits the reaction [Benzo(a)pyrene results in increased positive regulation of stem cell proliferation], in Neoplastic Stem Cells (PMID 34437932)
- the compound results in increased positive regulation of superoxide dismutase activity, in Lung (PMID 29148169)
- the compound results in decreased positive regulation of testosterone secretion, in Testis, Serum (PMID 27815112)
- Hemin inhibits the reaction [the compound results in decreased positive regulation of testosterone secretion], in Testis, Serum (PMID 27815112)
- BDKRB2 gene mutant form inhibits the reaction [the compound results in increased positive regulation of tumor necrosis factor production], in Kidney (PMID 24975837)
- the compound results in increased positive regulation of tumor necrosis factor production, in Kidney (PMID 24975837)
- the compound results in increased protein lipidation, in Liver (PMID 30550853)
- 3-methyladenine inhibits the reaction [the compound results in increased protein lipidation involved in autophagosome assembly], in Organ of Corti, Cell Line (PMID 29454061)
- Acetylcysteine inhibits the reaction [the compound results in increased protein lipidation involved in autophagosome assembly], in Organ of Corti, Cell Line (PMID 29454061)
- Acetylcysteine inhibits the reaction [the compound results in increased protein lipidation involved in autophagosome assembly], in Hair Cells, Auditory (PMID 29454061)
- the compound results in increased protein lipidation involved in autophagosome assembly, in Organ of Corti, Cell Line (PMID 29454061)
- the compound results in increased protein lipidation involved in autophagosome assembly, in Hair Cells, Auditory (PMID 29454061)
- NLRX1 protein promotes the reaction [the compound results in increased protein lipidation involved in autophagosome assembly], in Organ of Corti, Cell Line (PMID 29454061)
- Carnosine inhibits the reaction [[the compound affects the localization of RELA protein] which results in increased protein localization to nucleus], in Spleen, Cell Nucleus (PMID 29191451)
- [the compound affects the localization of RELA protein] which results in increased protein localization to nucleus, in Spleen, Cell Nucleus (PMID 29191451)
- the compound results in increased reactive nitrogen species metabolic process, in Organ of Corti, Epithelial Cells, Cell Line (PMID 26193055)
- [the compound results in increased reactive nitrogen species metabolic process] which results in increased abundance of Reactive Nitrogen Species, in Organ of Corti, Epithelial Cells, Cell Line (PMID 26193055)
- erdosteine inhibits the reaction [the compound results in increased reactive nitrogen species metabolic process], in Organ of Corti, Epithelial Cells, Cell Line (PMID 26193055)
- erdosteine inhibits the reaction [[the compound results in increased reactive nitrogen species metabolic process] which results in increased abundance of Reactive Nitrogen Species], in Organ of Corti, Epithelial Cells, Cell Line (PMID 26193055)
- ceric oxide inhibits the reaction [the compound results in increased reactive oxygen species biosynthetic process], in Embryo, Mammalian, Fibroblasts, Cell Line (PMID 29879412)
- ceric oxide inhibits the reaction [the compound results in increased reactive oxygen species biosynthetic process], in Embryo, Mammalian, Fibroblasts, Cell Line, Transformed (PMID 29879412)
- the compound results in increased reactive oxygen species biosynthetic process, in Embryo, Mammalian, Fibroblasts, Cell Line (PMID 29879412)
- the compound results in increased reactive oxygen species biosynthetic process, in Embryo, Mammalian, Fibroblasts, Cell Line, Transformed (PMID 29879412)
- the compound results in increased reactive oxygen species biosynthetic process, in Liver (PMID 30550853)
- the compound results in increased reactive oxygen species biosynthetic process, in Kidney Glomerulus, Cell Line (PMID 36372261)
- Sodium Acetate inhibits the reaction [the compound results in increased reactive oxygen species biosynthetic process], in Kidney Glomerulus, Cell Line (PMID 36372261)
- 2-tert-butylhydroquinone inhibits the reaction [[the compound affects reactive oxygen species metabolic process] which results in increased abundance of Reactive Oxygen Species], in Hair Cells, Auditory, Cell Line, Transformed (PMID 32428544)
- Acetylcysteine inhibits the reaction [[the compound affects reactive oxygen species metabolic process] which results in increased abundance of Reactive Oxygen Species], in Ovarian Follicle (PMID 33031932)
- apelin-13 peptide inhibits the reaction [[the compound affects reactive oxygen species metabolic process] which results in increased abundance of Reactive Oxygen Species], in Cochlea (PMID 37395757)
- [Carbidopa co-treated with sarpogrelate] inhibits the reaction [[the compound affects reactive oxygen species metabolic process] which results in increased abundance of Reactive Oxygen Species], in Kidney (PMID 34560070)
- Carbidopa inhibits the reaction [[the compound affects reactive oxygen species metabolic process] which results in increased abundance of Reactive Oxygen Species], in Kidney (PMID 34560070)
- Chloroquine inhibits the reaction [[the compound affects reactive oxygen species metabolic process] which results in increased abundance of Reactive Oxygen Species], in Organ of Corti, Hair Cells, Auditory, Outer, Cell Line, Intracellular Space (PMID 34302894)
- the compound affects reactive oxygen species metabolic process, in Hair Cells, Auditory, Cell Line, Transformed (PMID 32428544)
- the compound affects reactive oxygen species metabolic process, in Hair Cells, Auditory, Cell Line, Transformed, Mitochondria (PMID 32428544)
- the compound affects reactive oxygen species metabolic process, in Hair Cells, Auditory, Cells, Cultured, Mitochondria (PMID 32428544, 36965608)
- the compound affects reactive oxygen species metabolic process, in Cochlea, Mitochondria (PMID 34089817)
- the compound affects reactive oxygen species metabolic process, in Kidney (PMID 34560070)
- the compound affects reactive oxygen species metabolic process, in Ovarian Follicle (PMID 33031932)
- the compound affects reactive oxygen species metabolic process, in Organ of Corti, Hair Cells, Auditory, Outer, Cell Line, Intracellular Space (PMID 34302894)
- the compound affects reactive oxygen species metabolic process, in Cochlea (PMID 37395757)
- the compound affects reactive oxygen species metabolic process, in Hair Cells, Auditory, Cell Line, Mitochondria (PMID 36965608)
- [the compound affects reactive oxygen species metabolic process] which results in increased abundance of Reactive Oxygen Species, in Hair Cells, Auditory, Cell Line, Transformed (PMID 32428544)
- [the compound affects reactive oxygen species metabolic process] which results in increased abundance of Reactive Oxygen Species, in Hair Cells, Auditory, Cell Line, Transformed, Mitochondria (PMID 32428544)
- [the compound affects reactive oxygen species metabolic process] which results in increased abundance of Reactive Oxygen Species, in Hair Cells, Auditory, Cells, Cultured, Mitochondria (PMID 32428544, 36965608)
- [the compound affects reactive oxygen species metabolic process] which results in increased abundance of Reactive Oxygen Species, in Cochlea, Mitochondria (PMID 34089817)
- [the compound affects reactive oxygen species metabolic process] which results in increased abundance of Reactive Oxygen Species, in Kidney (PMID 34560070)
- [the compound affects reactive oxygen species metabolic process] which results in increased abundance of Reactive Oxygen Species, in Ovarian Follicle (PMID 33031932)
- [the compound affects reactive oxygen species metabolic process] which results in increased abundance of Reactive Oxygen Species, in Organ of Corti, Hair Cells, Auditory, Outer, Cell Line, Intracellular Space (PMID 34302894)
- [the compound affects reactive oxygen species metabolic process] which results in increased abundance of Reactive Oxygen Species, in Cochlea (PMID 37395757)
- [the compound affects reactive oxygen species metabolic process] which results in increased abundance of Reactive Oxygen Species, in Hair Cells, Auditory, Cell Line, Mitochondria (PMID 36965608)
- [the compound affects reactive oxygen species metabolic process] which results in increased abundance of Reactive Oxygen Species, in Kidney, Mitochondria (PMID 38462020)
- ferrostatin-1 inhibits the reaction [[the compound affects reactive oxygen species metabolic process] which results in increased abundance of Reactive Oxygen Species], in Organ of Corti, Hair Cells, Auditory, Outer, Cell Line, Intracellular Space (PMID 34302894)
- PARK7 protein affects the reaction [[the compound affects reactive oxygen species metabolic process] which results in increased abundance of Reactive Oxygen Species], in Hair Cells, Auditory, Cells, Cultured, Mitochondria (PMID 36965608)
- Rutin inhibits the reaction [[the compound affects reactive oxygen species metabolic process] which results in increased abundance of Reactive Oxygen Species], in Ovarian Follicle (PMID 33031932)
- sarpogrelate inhibits the reaction [[the compound affects reactive oxygen species metabolic process] which results in increased abundance of Reactive Oxygen Species], in Kidney (PMID 34560070)
- the compound affects regulation of G2/M transition of mitotic cell cycle, in Kidney Glomerulus, Cell Line (PMID 36372261)
- Sodium Acetate inhibits the reaction [the compound affects regulation of G2/M transition of mitotic cell cycle], in Kidney Glomerulus, Cell Line (PMID 36372261)
- 3-(4-dimethylamino-naphthalen-1-ylmethylene)-1,3-dihydro-indol-2-one promotes the reaction [the compound affects regulation of glomerular filtration], in Kidney (PMID 34658261)
- the compound affects regulation of glomerular filtration, in Kidney (PMID 32856486, 34658261)
- apelin-13 peptide inhibits the reaction [the compound affects regulation of mitochondrial membrane potential], in Cochlea, Mitochondria (PMID 37395757)
- the compound affects regulation of mitochondrial membrane potential, in Organ of Corti, Cell Line, Transformed (PMID 26768586)
- the compound affects regulation of mitochondrial membrane potential, in Cochlea, Mitochondria (PMID 37395757)
- ginkgolide B inhibits the reaction [the compound affects regulation of mitochondrial membrane potential], in Organ of Corti, Cell Line, Transformed (PMID 26768586)
- TRP53 protein inhibits the reaction [ginkgolide B inhibits the reaction [the compound affects regulation of mitochondrial membrane potential]], in Organ of Corti, Cell Line, Transformed (PMID 26768586)
- the compound results in decreased regulation of organ growth, in Liver (PMID 17886225)
- Plant Extracts inhibits the reaction [the compound results in decreased regulation of organ growth], in Liver (PMID 17886225)
- the compound affects regulation of urine volume, in Urine (PMID 35403300)
- the compound affects renal tubule morphogenesis, in Kidney (PMID 37087747)
- madecassoside inhibits the reaction [the compound affects renal tubule morphogenesis], in Kidney (PMID 37087747)
- the compound results in decreased respiratory gaseous exchange by respiratory system, in Hypothalamus (PMID 37769865)
- [[Antigens, Polyomavirus Transforming co-treated with Asbestos, Crocidolite] results in decreased response to antineoplastic agent] which results in decreased susceptibility to the compound, in Peritoneum, Epithelial Cells, Cells, Cultured (PMID 24130165)
- [Chloroquine results in increased response to antineoplastic agent] which results in increased susceptibility to the compound, in Kidney (PMID 29476062)
- [N-(oxo-5,6-dihydrophenanthridin-2-yl)-N,N-dimethylacetamide hydrochloride results in increased response to antineoplastic agent] which results in increased susceptibility to the compound, in Melanocytes, Cell Line, Tumor (PMID 31133874)
- the compound results in increased response to oxidative stress, in Liver (PMID 17886225)
- Plant Extracts inhibits the reaction [the compound results in increased response to oxidative stress], in Liver (PMID 17886225)
- the compound affects retinol metabolic process, in Serum (PMID 35447140)
- [the compound affects retinol metabolic process] which affects the abundance of Retinaldehyde, in Serum (PMID 35447140)
- Omeprazole affects the reaction [[the compound affects retinol metabolic process] which affects the abundance of Retinaldehyde], in Serum (PMID 35447140)
- the compound results in decreased sensory perception of pain (PMID 31493026)
- SLC22A1 protein affects the reaction [the compound results in decreased sensory perception of pain] (PMID 31493026)
- SLC22A2 protein affects the reaction [the compound results in decreased sensory perception of pain] (PMID 31493026)
- 2-tert-butylhydroquinone inhibits the reaction [the compound affects sensory perception of sound], in Ear (PMID 32428544)
- apelin-13 peptide inhibits the reaction [the compound results in decreased sensory perception of sound], in Ear (PMID 37395757)
- the compound affects sensory perception of sound, in Ear (PMID 32428544)
- the compound affects sensory perception of sound (PMID 38490643)
- the compound results in decreased sensory perception of sound, in Ear (PMID 37395757)
- Quercetin inhibits the reaction [the compound affects sensory perception of sound] (PMID 38490643)
- Carbidopa inhibits the reaction [[the compound affects serotonin metabolic process] which results in increased abundance of Serotonin], in Kidney (PMID 34560070)
- the compound affects serotonin metabolic process, in Kidney (PMID 34560070)
- [the compound affects serotonin metabolic process] which results in increased abundance of Serotonin, in Kidney (PMID 34560070)
- [sarpogrelate co-treated with Carbidopa] inhibits the reaction [[the compound affects serotonin metabolic process] which results in increased abundance of Serotonin], in Kidney (PMID 34560070)
- sarpogrelate inhibits the reaction [[the compound affects serotonin metabolic process] which results in increased abundance of Serotonin], in Kidney (PMID 34560070)
- the compound affects spermatogenesis, in Spermatozoa (PMID 32787450)
- the compound results in decreased spermatogenesis, in Seminiferous Tubules (PMID 31493026)
- the compound results in decreased sperm motility, in Vas Deferens (PMID 28606469)
- Resveratrol inhibits the reaction [the compound results in decreased sperm motility], in Vas Deferens (PMID 28606469)
- ceric oxide inhibits the reaction [the compound results in increased superoxide anion generation], in Embryo, Mammalian, Fibroblasts, Cell Line (PMID 29879412)
- ceric oxide inhibits the reaction [the compound results in increased superoxide anion generation], in Embryo, Mammalian, Fibroblasts, Cell Line, Transformed (PMID 29879412)
- the compound results in decreased superoxide anion generation, in Organ of Corti, Cell Line, Transformed (PMID 26768586)
- the compound results in increased superoxide anion generation, in Spleen (PMID 29191451)
- the compound results in increased superoxide anion generation, in Embryo, Mammalian, Fibroblasts, Cell Line (PMID 29879412)
- the compound results in increased superoxide anion generation, in Embryo, Mammalian, Fibroblasts, Cell Line, Transformed (PMID 29879412)
- the compound results in increased superoxide anion generation, in Ovary (PMID 31874189)
- [the compound results in increased superoxide anion generation] which results in increased abundance of Superoxides, in Ovary (PMID 31874189)
- ginkgolide B inhibits the reaction [the compound results in increased superoxide anion generation], in Organ of Corti, Cell Line, Transformed (PMID 26768586)
- MIR214 mRNA affects the reaction [ginkgolide B inhibits the reaction [the compound results in increased superoxide anion generation]], in Organ of Corti, Cell Line, Transformed (PMID 26768586)
- NOX4 protein inhibits the reaction [ginkgolide B inhibits the reaction [the compound results in increased superoxide anion generation]], in Organ of Corti, Cell Line, Transformed (PMID 26768586)
- SHC1 protein inhibits the reaction [ginkgolide B inhibits the reaction [the compound results in increased superoxide anion generation]], in Organ of Corti, Cell Line, Transformed (PMID 26768586)
- TRP53 protein inhibits the reaction [ginkgolide B inhibits the reaction [the compound results in increased superoxide anion generation]], in Organ of Corti, Cell Line, Transformed (PMID 26768586)
- 3-(5-(2,3-dichlorophenyl)-1H-tetrazol-1-yl)methylpyridine inhibits the reaction [the compound results in decreased superoxide dismutase activity], in Kidney (PMID 25308879)
- ambrisentan inhibits the reaction [the compound results in decreased superoxide dismutase activity], in Kidney (PMID 39892498)
- astilbin inhibits the reaction [the compound results in decreased superoxide dismutase activity], in Kidney (PMID 29471006)
- Carbidopa inhibits the reaction [the compound results in decreased superoxide dismutase activity], in Kidney (PMID 34560070)
- the compound inhibits the reaction [the compound results in decreased superoxide dismutase activity], in Kidney (PMID 22987311)
- the compound results in decreased superoxide dismutase activity, in Kidney (PMID 22987311, 25308879, 29471006)
- the compound results in decreased superoxide dismutase activity, in Testis (PMID 28606469)
- the compound results in decreased superoxide dismutase activity, in Hippocampus (PMID 32567747)
- Linagliptin inhibits the reaction [the compound results in decreased superoxide dismutase activity], in Hippocampus (PMID 32567747)
- Oleanolic Acid inhibits the reaction [the compound results in decreased superoxide dismutase activity], in Kidney (PMID 31306688)
- pinitol inhibits the reaction [the compound results in decreased superoxide dismutase activity], in Kidney (PMID 29752894)
- Resveratrol inhibits the reaction [the compound results in decreased superoxide dismutase activity], in Testis (PMID 28606469)
- [sarpogrelate co-treated with Carbidopa] inhibits the reaction [the compound results in decreased superoxide dismutase activity], in Kidney (PMID 34560070)
- sarpogrelate inhibits the reaction [the compound results in decreased superoxide dismutase activity], in Kidney (PMID 34560070)
- Carnosine inhibits the reaction [the compound affects tissue homeostasis], in Spleen (PMID 29191451)
- the compound affects tissue homeostasis, in Spleen (PMID 29191451)
- the compound results in decreased triglyceride homeostasis, in Serum (PMID 35367536)
- [the compound results in decreased triglyceride homeostasis] which results in increased abundance of Triglycerides, in Serum (PMID 35367536)
- Melatonin inhibits the reaction [the compound results in decreased triglyceride homeostasis], in Serum (PMID 35367536)
- Melatonin inhibits the reaction [[the compound results in decreased triglyceride homeostasis] which results in increased abundance of Triglycerides], in Serum (PMID 35367536)
- the compound affects tyrosine metabolic process, in Serum (PMID 36100043)
- [the compound affects tyrosine metabolic process] which results in decreased abundance of Tyrosine, in Serum (PMID 36100043)
- ATG7 gene mutant form inhibits the reaction [trichostatin A inhibits the reaction [the compound results in decreased urate metabolic process]], in Serum (PMID 29476062)
- ATG7 gene mutant form inhibits the reaction [trichostatin A inhibits the reaction [[the compound results in decreased urate metabolic process] which results in increased abundance of Urea]], in Serum (PMID 29476062)
- ATG7 gene mutant form promotes the reaction [the compound results in decreased urate metabolic process], in Serum (PMID 29476062)
- ATG7 gene mutant form promotes the reaction [[the compound results in decreased urate metabolic process] which results in increased abundance of Urea], in Serum (PMID 29476062)
- the compound affects urate metabolic process, in Blood (PMID 24975837)
- the compound results in decreased urate metabolic process, in Serum (PMID 28119452, 29476062, 35367536)
- [the compound results in decreased urate metabolic process] which results in increased abundance of Urea, in Serum (PMID 28119452, 29476062, 35367536)
- icatibant inhibits the reaction [the compound affects urate metabolic process], in Blood (PMID 24975837)
- Melatonin inhibits the reaction [the compound results in decreased urate metabolic process], in Serum (PMID 35367536)
- Melatonin inhibits the reaction [[the compound results in decreased urate metabolic process] which results in increased abundance of Urea], in Serum (PMID 35367536)
- trichostatin A inhibits the reaction [the compound results in decreased urate metabolic process], in Serum (PMID 29476062)
- trichostatin A inhibits the reaction [[the compound results in decreased urate metabolic process] which results in increased abundance of Urea], in Serum (PMID 29476062)
- the compound affects urea metabolic process, in Serum (PMID 34476871)
- [the compound affects urea metabolic process] which results in increased abundance of Urea, in Serum (PMID 34476871)
- pevonedistat inhibits the reaction [[the compound affects urea metabolic process] which results in increased abundance of Urea], in Serum (PMID 34476871)
- the compound results in increased vacuole organization, in Sertoli Cells (PMID 32787450)
- Rutin inhibits the reaction [the compound results in increased vacuole organization], in Sertoli Cells (PMID 32787450)
- the compound affects xanthine metabolic process, in Serum (PMID 35447140)
- [the compound affects xanthine metabolic process] which affects the abundance of Uric Acid, in Serum (PMID 35447140)
- [the compound affects xanthine metabolic process] which affects the abundance of xanthosine, in Serum (PMID 35447140)
- Omeprazole affects the reaction [[the compound affects xanthine metabolic process] which affects the abundance of Uric Acid], in Serum (PMID 35447140)
- Omeprazole affects the reaction [[the compound affects xanthine metabolic process] which affects the abundance of xanthosine], in Serum (PMID 35447140)

Compound: Cisplatin (MeSH D002945)
